Personalized analysis of breast cancer using sample-specific networks
Personalized analysis of breast cancer using sample-specific networks. Ke Zhu, et al. PeerJ. 2020;8:e9161. PMC7233277, F1

(A) Construction of sample-specific networks based on gene expression data. A reference network can be established based on the expression profiles of n reference samples by calculating the correlation coefficients PCCn of gene pairs. Then, adding a new cancer sample sdx into the reference samples, a perturbed network is established by calculating the new correlation PCCn + 1 of the n + 1 samples. Because of sample sdx, the perturbed network is different from the reference network, and the difference ∆PCCn (PCCn + 1 − PCCn) of each edge in the background network constitutes the differential network. Then, the significance of each edge can be quantified by a statistical Z-test. The sample-specific network for sample sdx is composed by those edges with significant ∆PCCn. (B) The framework to identify the breast cancer-related gene–gene interaction network based on gene expression. Using the sample-specific network analysis method, m cancer sample-specific networks were constructed. Then, these constructed sample-specific networks were analyzed to identify breast cancer-related networks, stage-related networks and subtype-related networks, as well as gene-interaction biomarkers associated with the prognosis of breast cancer. Moreover, pathway enrichment analysis based on KEGG pathways and survival analysis based on the LASSO regression model were performed.
